Interplay between the cGAS-cGAMP-STING pathway with mTORC1 signaling
The cGAS-cGAMP-STING Pathway: A Molecular Link Between Immunity and Metabolism. Juli Bai, et al. Diabetes. 2019 Jun;68(6):1099-1108. PMC6610018, F3

The interplay between the cGAS-cGAMP-STING pathway with mTORC1 signaling. Knockout of three-prime repair exonuclease 1 (Trex1), which degrades DNA in the cytosol, leads to the activation of the cGAS-cGAMP-STING pathway and suppression of the mTORC1 activity in mice. The cGAS-cGAMP-STING pathway may inhibit mTORC1 activity through a TBK1-dependent mechanism. Conversely, the cGAS-cGAMP-STING pathway may be inhibited by mTORC1-dependent suppression of STING activity and IRF3 translocation or by mTORC2-mediated cGAS degradation. Of note, the kinase domain but not the kinase function of ribosomal protein S6 kinase 1 (S6K1) is essential for S6K to interact with STING, which facilitates TBK1-mediated phosphorylation of STING and recruitment of IRF3 for antiviral immune responses.

Possible Homo sapiens genes, matched automatically to the figure's text: TREX1, IRF3, TBK1
Possible Mus musculus genes, matched automatically to the figure's text: Trex1, Irf3, Tbk1
